GARIN1A (Homo sapiens): relations recorded in Comparative Toxicogenomics Database

GARIN1A is affected by aflatoxin B1 [PMID 32234424]; aristolochic acid A [PMID 33212167]; benzo[a]pyrene [PMID 27901495]; niclosamide [PMID 36318118]; sodium arsenite [PMID 34032870].